Organism: Homo sapiens
Source: CollecTRI
Content: signed transcription factor to target gene interactions collected from curated and text-mined resources

Repressed targets (1):
- CDKN1A (cyclin dependent kinase inhibitor 1A): NTNU curated; PMID 23329847

Transcription factor: ZBTB8A (zinc finger and BTB domain containing 8A)
